Regulation of TNFR1 signaling (part 4 of 4)

Organism: Homo sapiens
Source: Reactome R-HSA-5357905; GO: regulation of tumor necrosis factor-mediated signaling pathway (GO:0010803)

Parent pathway: TNF signaling

Steps, following the curated links (steps without a link are placed after those that make their inputs), 41 in all:

35. TNFAIP3 (A20) ubiquitinates RIPK1 with K48-linked Ub chains
TNFAIP3 (A20) is ubiquitin-editing enzyme with distinct peptidase and ligase domains. The amino-terminal domain of TNFAIP3 (A20), which is a de-ubiquitinating (DUB) enzyme of the OTU (ovarian tumour) family, removes K63-linked ubiquitin chains from adaptor proteins such as receptor interacting protein 1 (RIPK1) (Shembade N et al. 2010; Wertz IE et al. 2004; He KL&Ting AT 2002). The carboxy-terminal domain of TNFAIP3 (A20), composed of seven C2/C2 zinc fingers, functions as a ubiquitin ligase by polyubiquitinating target proteins with K48-linked ubiquitin chains, thereby targeting them for proteasomal degradation (Wertz IE et al. 2004). TNFAIP3 zinc fingers have been also shown to support TNFAIP3's binding to different ubiquitinated molecules (Wertz IE et al. 2004; Shembade N et al. 2010; Lu TT et al. 2013).
The Reactome pathway shows that upon TNF receptor 1 (TNFR1) stimulation, the E3 ubiquitin ligases such as baculoviral IAP repeat-containing protein (BIRC2/3 or cIAP1/2) mediate polyubiquitination of RIPK1 generating K63-linked chains. TNFAIP3 removes these K63-linked polyubiquitin chains, preventing the interaction of RIPK1 with NFkappaB essential modulator (NEMO) (Wertz IE et al. 2004). Subsequently, TNFAIP3 facilitates addition of K48-linked polyubiquitin chains to RIP1, targeting it for proteasomal degradation (Wertz IE et al. 2004). In this way, TNFAIP3 restricts TNF-induced NFkappaB signaling by sequential deubiquitination and ubiquitin-mediated degradation of RIPK1.
TNFAIP3 (A20) is thought to limit NFkappaB activation, however the inhibitory mechanisms for TNFAIP3 are not fully understood and are partially contradicting. A study with knockin mice expressing DUB-inactive Tnfaip3 C103A mutant reported that the deubiquitinase (DUB) activity was dispensable for LPS- or TNF-stimulated NFkappaB signaling (De A et al 2014). In contrast to Tnfaip3 knockout mice that develop perinatal lethality, the knockin Tnfaip3 C103A mice were normal and did not have an inflammatory phenotype (De A et al 2014). These finding are in agreement with an earlier study reporting that the Tnfaip3 C103A knockin mice were grossly normal for at least 4 months and contained a normal number of lymphocytes (Lu TT et al. 2013). In addition, bone marrow-derived macrophage cells (BMDM) from the knockin mice showed normal LPS- and TNF-induced NFkappaB activation and downstream gene expression, comparable to cells from wild-type mice (De A et al 2014). The study suggests that the deubiquitinase activity of TNFAIP3 in general is not obligate for most of the regulatory functions of TNFAIP3 and alternative mechanisms might be involved in TNFAIP3-mediated NFkappaB regulation (De A et al 2014). Indeed, there is biochemical evidence for different mechanisms that may contribute to TNFAIP3 inhibitory effects on TNFR1 pro-inflammatory signaling in a cell type-dependent manner:
Deubiquitination of K63-linked ubiquitin chains from RIPK1 by the OTU domain and adding of K48-linked polyubiquitin chains via its forth zinc finger (ZnF4) domain (Wertz IE et al. 2004).
Triggering degradation of E2 enzymes such as ubiquitin conjugating enzyme Ubc13 by adding K48-linked polyubiquitin chains and disruption of interactions between E2 and E3 (BIRC2,3 or TRAF2) enzymes in the TNFR1 pathway. This event was impaired with DUB-inactive TNFAIP3 (C103A, within the OTU domain) suggesting that there might be a crosstalk with DUB-dependent mechanisms (Shembade N et al. 2010).
A non-catalytic blockage of TAK1-mediated IKK activation by TNFAIP3 binding to polyubiquitin chain via its seventh zinc finger (ZnF7) and forming a complex involving specific NEMO:TNFAIP3 interaction (Skaug B et al. 2011).
A non-catalytic inhibition of TNF- and LUBAC-induced NFkappaB signalling by binding to linear polyubiquitin chains via its ZnF7, which prevents the LUBAC:NEMO interaction (Verhelst K et al. 2012; Tokunaga F et al. 2012).
Attenuation of TNFR1 signaling complex formation (He KL & Ting AT 2002).
RIPK1-containg TNFR1 signaling complexes [plasma membrane] + K48-polyubiquitin [cytosol] -> K48polyUb-RIPK1-containing TNFR1 complexes [plasma membrane]
Catalyst: TAX1BP1:TNFAIP3 [cytosol], ubiquitin-protein transferase activity (EC 6.3.2.19)
Where:
  RIPK1-containg TNFR1 signaling complexes = any of TNF-α:TNFR1:TRADD:RIP1:TRAF2:BIRC2/3, TNF-α:TNFR1:TRADD:RIPK1:TRAF2, TNFalpha:TNFR1:TRADD:TRAF2:TRAF1:RIPK1
  TNF-α:TNFR1:TRADD:RIP1:TRAF2:BIRC2/3 = complex of TNF-α:TNFR1:TRADD:RIPK1:TRAF2, BIRC2,3,4
  TNF-α:TNFR1:TRADD:RIPK1:TRAF2 = complex of TNF-α trimer:TNFR1 trimer, 3 TRAF2, RIPK1, 3 TRADD
  TNF-α trimer:TNFR1 trimer = any of TNF-α:TNFR1, soluble TNF-α:TNFR1
  TNF-α:TNFR1 = complex of TNF(1-233) trimer, 3 TNFRSF1A(30-45)
  TNF(1-233) trimer = complex of 3 TNF-a
  soluble TNF-α:TNFR1 = complex of TNF-α trimer, soluble form, 3 TNFRSF1A(30-45)
  TNF-α trimer, soluble form = complex of 3 TNF(77-233)
  BIRC2,3,4 = any of BIRC2, BIRC3, XIAP
  TNFalpha:TNFR1:TRADD:TRAF2:TRAF1:RIPK1 = complex of TNF-α trimer:TNFR1 trimer, 2 TRAF2, RIPK1, 3 TRADD, TRAF1
  K48polyUb-RIPK1-containing TNFR1 complexes = complex of RIPK1-containg TNFR1 signaling complexes, K48-polyubiquitin
  TAX1BP1:TNFAIP3 = complex of TAX1BP1, TNFAIP3
Evidence (PubMed): 24246475, 22099304, 15258597, 23032187, 12167698, 23032186, 24878851, 20185725, 23602765

36. TNF-α:TNFR1 binds DENN/MADD
MAPK activating death domain (MADD) and DENN-SV are known to directly interact with TNFR1 cytoplasmic tail (Al-Zoubi AM et al. 2001). MADD and DENN-SV are two of at least six splice variants of IG20 gene. MADD and DENN-SV are constitutively expressed in all tissues and at much higher levels in cancer cells and tissues (Al-Zoubi AM et al. 2001; Lim KM et al. 2004). The expression of other IG20 isoforms, such as KIAA0358 and IG20-SV4, can be restricted to certain neuronal tissues (Li L et al. 2008). Regulation of expression of various splice variants can profoundly affect cancer cell survival, proliferation, or death (Efimova EV et al. 2004). Knockdown of IG20 using short hairpin RNA (shRNA) resulted in spontaneous apoptosis in HeLa (cervical cancer), PA-1 (ovarian carcinoma), WRO (follicular carcinoma) and FRO (anaplastic carcinoma) cells (Mulherkar N et al. 2006; Mulherkar N. et al. 2007; Subramanian M et al. 2009). MADD and DENN-SV have been shown to stimulate TNF-alpha and TRAIL-induced upregulation of prosurvival proteins suppressing caspase-8 activation (Kurada BR et al. 2009; Mulherkar N. et al. 2007; Subramanian M et al. 2009).
TNF-α trimer:TNFR1 trimer [plasma membrane] + DENN-SV,MADD [cytosol] -> TNF-α:TNFR1:DENN-SV,MADD [plasma membrane]
Where:
  DENN-SV,MADD = any of DENN-SV (MADD), MADD
  TNF-α:TNFR1:DENN-SV,MADD = complex of TNF-α trimer:TNFR1 trimer, DENN-SV,MADD
Evidence (PubMed): 19289468, 14716293, 18794122, 19190106, 11577081, 16682944, 14735464, 17314102
Follows, from another pathway: Soluble TNF-α binds TNFR1 (in TNF signaling); Membrane-anchored TNF-α binds TNFR1 (in TNF signaling)

37. TAX1BP1:TNFAIP3(A20) binds RIPK1-containing complexes
Expression of TNFAIP3 (also known as A20) is upregulated by NFkappaB activation. TNFAIP3 (A20) is believed to inhibit NFkappaB with the help of its ubiquitin-editing functions (Wertz IE et al, 2004). The N-terminal half of TNFAIP3 harbors a deubiquitinating (DUB) domain that mediates the deubiquitination of K63-polyubiquitinated substrates such as receptor interacting protein 1 (RIPK1), an essential mediator of the proximal TNFR1 signalling complex (Shembade N et al. 2010; Wertz IE et al. 2004). The carboxy-terminal domain of TNFAIP3 (A20), composed of seven C2/C2 zinc fingers, functions as a ubiquitin ligase by polyubiquitinating target proteins with K48-linked ubiquitin chains, thereby targeting them for proteasomal degradation (Wertz IE et al. 2004). TNFAIP3 zinc fingers have been also shown to support TNFAIP3's binding to different ubiquitinated molecules (Wertz IE et al. 2004; Shembade N et al. 2010; Lu TT et al. 2013).
The Reactome pathway shows that upon TNF receptor 1 (TNFR1) stimulation, the E3 ubiquitin ligases such as baculoviral IAP repeat-containing protein (BIRC2/3 or cIAP1/2) mediate polyubiquitination of RIPK1 generating K63-linked chains. TNFAIP3 removes these K63-linked polyubiquitin chains, preventing the interaction of RIPK1 with NFkappaB essential modulator (NEMO) (Wertz IE et al. 2004). Subsequently, TNFAIP3 facilitates addition of K48-linked polyubiquitin chains to RIPK1, targeting it for proteasomal degradation (Wertz IE et al. 2004). In this way, TNFAIP3 restricts TNF-induced NFkappaB signaling by sequential deubiquitination and ubiquitin-mediated degradation of RIPK1.
TNFAIP3 (A20) is thought to limit NFkappaB activation, however the inhibitory mechanisms for TNFAIP3 are not fully understood and are partially contradicting. A study with knockin mice expressing DUB-inactive Tnfaip3 C103A mutant reported that the deubiquitinase (DUB) activity was dispensable for LPS- or TNF-stimulated NFkappaB signaling (De A et al 2014). In contrast to Tnfaip3 knockout mice that develop perinatal lethality, the knockin Tnfaip3 C103A mice were normal and did not have an inflammatory phenotype (De A et al 2014). These finding are in agreement with an earlier study reporting that the Tnfaip3 C103A knockin mice were grossly normal for at least 4 months and contained a normal number of lymphocytes (Lu TT et al. 2013). In addition, bone marrow-derived macrophage cells (BMDM) from the knockin mice showed normal LPS- and TNF-induced NFkappaB activation and downstream gene expression, comparable to cells from wild-type mice (De A et al 2014). The study suggests that the deubiquitinase activity of TNFAIP3 in general is not obligate for most of the regulatory functions of TNFAIP3 and alternative mechanisms might be involved in TNFAIP3-mediated NFkappaB regulation (De A et al 2014). Indeed, there is biochemical evidence for different mechanisms that may contribute to TNFAIP3 inhibitory effects on TNFR1 pro-inflammatory signaling in a cell type-dependent manner:
Deubiquitination of K63-linked ubiquitin chains from RIPK1 by the OTU domain and adding of K48-linked polyubiquitin chains via its forth zinc finger (ZnF4) domain (Wertz IE et al. 2004).
Triggering degradation of E2 enzymes such as ubiquitin conjugating enzyme Ubc13 by adding K48-linked polyubiquitin chains and disruption of interactions between E2 and E3 (BIRC2,3 or TRAF2) enzymes in the TNFR1 pathway. This event was impaired with DUB-inactive TNFAIP3 (C103A, within the OTU domain) suggesting that there might be a crosstalk with DUB-dependent mechanisms (Shembade N et al. 2010).
A non-catalytic blockage of TAK1-mediated IKK activation by TNFAIP3 binding to polyubiquitin chain via its seventh zinc finger (ZnF7) and forming a complex involving specific NEMO:TNFAIP3 interaction (Skaug B et al. 2011).
A non-catalytic inhibition of TNF- and LUBAC-induced NFkappaB signalling by binding to linear polyubiquitin chains via its ZnF7, which prevents the LUBAC:NEMO interaction (Verhelst K et al. 2012; Tokunaga F et al. 2012).
Attenuation of TNFR1 signaling complex formation (He KL & Ting AT 2002).
TAX1BP1 functions as an adaptor molecule for TNFAIP3 (A20) to block TNF-alpha-stimulated signaling to NFkappaB (Shembade N et al. 2007).
TNF-α:TNFR1:TRADD:K63polyUb-RIPK1:BIRC2,3,4 [plasma membrane] + TAX1BP1:TNFAIP3 [cytosol] -> TNF-alpha:TNFR1:TRADD:K63polyUb-RIPK1:BIRC2,3,4:TAX1BP1:TNFAIP3 [plasma membrane]
Where:
  TNF-α:TNFR1:TRADD:K63polyUb-RIPK1:BIRC2,3,4 = complex of TNF-α trimer:TNFR1 trimer, 3 TRAF2, K63polyUb-RIPK1, 3 TRADD, BIRC2,3,4
  K63polyUb-RIPK1: with ubiquitinylated lysine at 377
  TNF-alpha:TNFR1:TRADD:K63polyUb-RIPK1:BIRC2,3,4:TAX1BP1:TNFAIP3 = complex of TNF-α:TNFR1:TRADD:K63polyUb-RIPK1:BIRC2,3,4, TAX1BP1:TNFAIP3
Evidence (PubMed): 20304918, 17703191, 22099304, 15258597, 23032187, 12167698, 23032186, 24878851, 20185725, 23602765

38. ULK1 phosphorylates RIPK1 at S357
Autophagy controls programmed cell death through different cross-talk signals (Bray K et al. 2012; Goodall ML et al. 2016; Lim J et al 2019; Wu W et al. 2020). For instance, serine/threonine kinase Unc-51-like kinase-1 (ULK1), an essential initiator of the autophagy response, regulates the tumor necrosis factor α (TNFα)-induced signaling pathway (Wu W et al. 2020; reviewed in Zou L et al. 2022). TNFα binds TNF receptor 1 (TNFR1) inducing the sequential formation of several signaling complexes, namely complex I and complex IIa/b (Micheau O and Tschopp J 2003; Walczak H 2011; Yuan J et al. 2019). These complexes support either cell survival (complex I) or cell death (complex II). Receptor-interacting serine/threonine protein kinase 1 (RIPK1) functions as a key regulator of the TNF:TNFR1 signaling pathway (reviewed in Ju E et al. 2022). The RIPK1 activity is tightly regulated by proteolysis, ubiquitination and phosphorylation (reviewed in Delanghe T et al. 2020; Ju E et al. 2022). RIPK1 was identified as a substrate of ULK1 (Wu W et al. 2020). ULK1 deficiency enhanced autophosphorylation of RIPK1 at S166 and association of RIPK1 with FADD in TNF-stimulated mouse fibroblast L929 and MEF cells (Wu W et al. 2020). Co-immunoprecipitation assay showed that ULK1 associated with RIPK1 upon co-expression of tagged proteins in human embryonic kidney 293 (HEK293) cells (Wu W et al. 2020). The interaction between endogenous ULK1 and RIPK1 was detected in TNF-stimulated L929 cells. The kinase activity of ULK1 was found to phosphorylate RIPK1 at S357 in HEK293 (Wu W et al. 2020). The ULK1-mediated phosphorylation of RIPK1 occurred preferentially in the cytosol preventing the formation of complex II (Wu W et al. 2020). These data suggest that ULK1 exerts a cytoprotective function by suppressing RIPK1-mediated cell death.
This Reactome event describes ULK1-mediated phosphorylation of RIPK1 at S357 within the cytosolic TRAF2:TRADD:RIPK1 complex.
TRAF2:TRADD:RIPK1 + ATP -> ADP + TRAF2:TRADD:p-S357-RIPK1
Takes place in: cytosol
Catalyst: ULK1, protein serine/threonine kinase activity (EC 2.7.11.-)
Where:
  TRAF2:TRADD:RIPK1 = complex of 3 TRAF2, RIPK1, 3 TRADD
  TRAF2:TRADD:p-S357-RIPK1 = complex of 3 TRAF2, p-S357-RIPK1, 3 TRADD
  p-S357-RIPK1: with O-phospho-L-serine at 357
Evidence (PubMed): 22017428, 12887920, 36171264, 27219062, 36213540, 22848625, 31287416, 30467385, 32320653
Follows, from another pathway: TRADD:TRAF2:RIP1 dissociates from TNF-α:TNFR1 (in TNFR1-induced proapoptotic signaling)

39. TRAF1 binds TRAF2 within TNFR1 signaling complex
TNF-induced NFkappaB activates a group of gene products including TNF receptor associated factor (TRAF) family members and inhibitor of apoptosis proteins (BIRC or cIAP1/2). TRAFs and cIAP1/2 proteins may function cooperatively at the earliest checkpoint to suppress TNF-α-induced apoptosis (Rothe M et al. 1994,1995; Wang CU et al. 1998).
The TRAFs (TRAF1 to TRAF6) are a group of structurally similar adaptor proteins, in most cases with E3 ligase activity, that are involved in downstream signaling of various cell surface receptors such as TNFR1, TNFR2, CD40, TLRs and TCR (Jang HD et al. 2001; Fotin-Mleczek M et al. 2004; Su X et al. 2006). The hallmark feature of all TRAFs is a C-terminal TRAF-domain of approximately 230 amino acids, which is responsible for homo- and heterooligomerization of TRAF molecules (Rothe M et al. 1994). The differences in amino acid sequences in TRAF-domains define the range of TRAF interaction partners. Another important structural element of TRAFs, with an exception of TRAF1, is the N-terminal RING finger domain that modulates induction of NFkappaB and MAPK activities. As TRAF1 has no RING finger domain, the effects of TRAF1 on NFkB activation are rather unclear. It is believed that TRAF1 regulates TNF receptor activity through its ability to interact with TRAF2 (Rothe M et al.1995; Zheng C et al. 2010; Fotin-Mleczek M et al. 2004). Structural and biochemical studies showed that TRAF1:TRAF2 heterotrimer (1:2) binds BIRC (cIAP2) more strongly than TRAF2 homotrimers, suggesting that TRAF1 may modulate the interaction between TRAF2 and BIRC (cIAP1/2) and thus suppress TNF-alpha induced apoptosis (Zheng C et al. 2010). Noteworthy, TRAF1:TRAF2 heterotrimers and TRAF2 homotrimers also differ in their capability with certain receptors but there seems to be no difference with respect to TNFR1 recruitment (Fotin-Mleczek M et al. 2004). On the contrary, TNF-induced caspase-mediated cleavage of TRAF1 generates a C-terminal fragment with NFkB-inhibitory, pro-apoptotic activity (Leo e et al. 2001; Jang HD et al. 2001; Henkler F et al. 2003). Thus, the current data suggest that depending on its cleavage status TRAF1 may exert either cytoprotective or cytotoxic effect in death domain-containing receptor signaling pathways.
The heteromeric complex TRAF1:TRAF2 has been also implicated in the cross-talk of TNFR1 and TNFR2 (Wicovsky A et al. 2009).
TNF-α trimer:TNFR1 trimer [plasma membrane] + 2 TRAF2 [cytosol] + RIPK1 [cytosol] + 3 TRADD [cytosol] + TRAF1 [cytosol] -> TNFalpha:TNFR1:TRADD:TRAF2:TRAF1:RIPK1 [plasma membrane]
Evidence (PubMed): 20385093, 19287455, 11181075, 8069916, 14557256, 16323247, 8548810, 11098060, 12709429

40. TRAF1 is cleaved by caspases
During TNF-alpha or Fas ligand-induced apoptosis TRAF1 can be processed into two fragments (Imler M et al. 2000; Leo E et al. 2001). Caspases-3, -6 and most efficiently caspase-8 cleave TRAF1 in vitro (Imler M et al. 2000; Leo E et al. 2001). Cleavage of TRAF1 occurs at the Asp-163 residue. A mutant TRAF1 (Asp163Ala) was not processed by either caspase (Imler M et al. 2000). The C-terminal cleavage product of TRAF1 was found to inhibit the induction of NFkB when co-expressed with NFkB inducers (such as TNFR1, DR3, TNFR2, Fas etc.) in human embryonic kidney 293 (HEK293) cells or upon treatment with TNF (Imler M et al. 2000; Henkler F et al. 2003). Furthermore, co-transfection of VSV-tagged IKKbeta and TRAF1(truncated or wild-type) into HEK293 or Jurkat T-cells followed by anti-VSV immunoprecipitation coupled with GST-IkB alpha immunocomplex kinase assays for IKK activity revealed that the caspase-generated TRAF1-fragment, but not TRAF1 itself inhibited IKK activation (Henkler F et al. 2003).
TRAF1 -> TRAF1(1-163) + TRAF1(164-416)
Takes place in: cytosol
Catalyst: active caspase-8, cysteine-type endopeptidase activity (active unit: Caspase-8 dimer) (EC 3.4.22.-)
Where:
  active caspase-8 = complex of 2 Caspase-8 dimer
  Caspase-8 dimer = complex of CASP8(385-479), CASP8(217-374)
Evidence (PubMed): 10692572, 11181075, 12709429, 11098060

41. Viral inhibitor of caspase-8 activation (UL36) binds caspase-8
Human cytomegalovirus (HCMV) encodes several viral cell death inhibitors that target different key regulators of the extrinsic and intrinsic apoptotic pathways. Viral inhibitor of caspase-8 activation (vICA) protein encoded by the UL36 gene suppresses the extrinsic apoptotic signaling pathway by binding to the prodomain of caspase-8 (CASP8) and preventing its activation (Skaletskaya A et al. 2001; McCormick et al, 2010; Fliss PM & Brune W 2012).
UL36 + CASP8(1-479) -> CASP8(1-479):UL36
Takes place in: cytosol
Where:
  CASP8(1-479):UL36 = complex of UL36, CASP8(1-479)
Evidence (PubMed): 20219915, 11427719, 23202447
Follows, from another pathway: Caspase-8 processing in the DISC (in Ligand-dependent caspase activation)

Participating genes (48): BIRC2, BIRC3, CASP8, CFLAR, CHUK, CLIP3, CYLD, FADD, IKBKB, IKBKE, IKBKG, MADD, MAPKAPK2, MIB2, OPTN, OTUD1, OTUD7B, OTULIN, RACK1, RBCK1, RIPK1, RNF31, RPS27A, SHARPIN, SPATA2, SPPL2A, SPPL2B, STUB1, TAX1BP1, TBK1, TNF, TNFAIP3, TNFRSF1A, TRADD, TRAF1, TRAF2, UBA52, UBB, UBC, UBE2D1, UBE2D2, UBE2D3, UBE2L3, ULK1, USP2, USP21, USP4, XIAP
Vaccinia virus WR genes: OPG199
Cowpox virus (Brighton Red) genes: OPG199
Human herpesvirus 5 strain AD169 genes: UL36